Reaction class: N1b-N1c:*-C1a:C1a+C8y-C1a+C8y
KEGG reaction class RC01451 (atom-type changes at the reaction centre, the different atoms and the matched atoms)

Substrate-product pairs
* N-Acetyl-N6,O-didemethylpuromycin-5'-phosphate / N-Acetyl-O-demethylpuromycin-5'-phosphate
* Roseoflavin / 8-Demethyl-8-(methylamino)riboflavin

Reactions
* N-Acetyl-N6,O-didemethylpuromycin-5'-phosphate + S-Adenosyl-L-methionine <=> N-Acetyl-O-demethylpuromycin-5'-phosphate + S-Adenosyl-L-homocysteine (R05674)
* S-Adenosyl-L-methionine + 8-Demethyl-8-(methylamino)riboflavin <=> S-Adenosyl-L-homocysteine + Roseoflavin (R11780)

Pathways
* Biosynthesis of various antibiotics (rn00998)
* Metabolic pathways (rn01100)
* Biosynthesis of secondary metabolites (rn01110)

Orthologs
* N-methyl-transferase [EC:2.1.1.-] (K12633)
* 8-amino-8-demethylriboflavin N,N-dimethyltransferase [EC:2.1.1.343] (K22269)
